Type: phenotype
Organism: Homo sapiens

Curated causal relations that act on it:
CD19 (B-lymphocyte antigen CD19) up-regulates [this phenotype] (indirect).
  Evidence (PMID 25673924; Mus musculus, B-lymphocyte): CD19 is a crucial regulator of B cell activation.

IKZF3 (Zinc finger protein Aiolos) up-regulates the activity of [this phenotype] (indirect).
  Evidence (PMID 14718515; Mus musculus, lymphoid progenitor cell): Here we show that the Ikaros family member, Aiolos, is specifically required for the generation of these plasma cells. Failure to generate high affinity plasma cells in the BM and to sustain serum antibody titers is apparent after both primary and secondary immunization of Aiolos−/− mice with a range of hapten concentrations.

LTBR (Tumor necrosis factor receptor superfamily member 3) up-regulates [this phenotype] (indirect).
  Evidence (PMID 17633025; Homo sapiens): The lymphotoxin-beta receptor (ltbetar, tnfrsf3) signaling pathway activates gene transcription programs and cell death important in immune development and host defense.

RELB (Transcription factor RelB) up-regulates [this phenotype] (indirect).
  Evidence (PMID 26385063; Homo sapiens): We have shown here for the first time the role of RelB on lymphocyte development in humans. In the absence of RelB, B cells development is arrested, resulting in poor production of immunoglobulins and specific antibodies.

TNFRSF13C (Tumor necrosis factor receptor superfamily member 13C) up-regulates [this phenotype] (indirect).
  Evidence (PMID 24432023; Homo sapiens, B-lymphocyte): Non-canonical nf-kb signaling initiated by baff influences b cell biology at multiple junctures.

Regulated entity: B_cell_maturation
Identifier: SIGNOR-PH15